Type: synthetic organic

Targets:
LIM domain kinase 1 [LIMK1] (inhibitor, inhibition; pIC50 7.5; human; PMID 22902653)
LIM domain kinase 2 [LIMK2] (inhibitor, inhibition; pIC50 8.1; human; PMID 22902653)
testis associated actin remodelling kinase 1 [TESK1] (inhibitor, inhibition; pIC50 4.5; human; PMID 22902653)
testis associated actin remodelling kinase 2 [TESK2] (inhibitor, inhibition; pIC50 4.5; human; PMID 22902653)

Ligand: compound 35 [PMID: 22902653]